WDR48: pathway-derived functional interactions
Reactome functional interaction network. Organism: Homo sapiens.

WDR48 inhibits (-) [inhibition] DCLRE1A, EME1, ERCC1, ERCC4, FAN1, MUS81, SLX1A, SLX4.
WDR48 is functionally linked, without direction, to [activation, catalysis, inhibition] FANCD2, FANCI.
WDR48 is functionally linked, without direction, to [catalysis, inhibition, same complex, shared input] RPS27A, UBA52, UBB, UBC.
WDR48 is functionally linked, without direction, to [catalysis, inhibition] CENPS, CENPX, FAAP100, FAAP20, FAAP24, FANCA, FANCB, FANCC, FANCE, FANCF, FANCG, FANCL, FANCM.
WDR48 is functionally linked, without direction, to [same complex, shared input] PCNA, RFC1, RFC2, RFC3, RFC4, RFC5, RPA1, RPA2, RPA3.
WDR48 is functionally linked, without direction, to [same complex] AR, USP1, USP12, WDR20.